# (6S)-6beta-hydroxy-1,4,5,6-tetrahydronicotinamide-adenine-dinucleotide-phosphate hydro-lyase (ADP-hydrolysing; NADPH-forming)
KEGG reaction R10268

Equation:
ADP + (6S)-6beta-Hydroxy-1,4,5,6-tetrahydronicotinamide-adenine dinucleotide phosphate <=> AMP + Orthophosphate + NADPH

Compounds:
- NADPH (C00005, C21H30N7O17P3)
- ADP (C00008, C10H15N5O10P2)
- Orthophosphate (C00009, H3PO4)
- AMP (C00020, C10H14N5O7P)
- (6S)-6beta-Hydroxy-1,4,5,6-tetrahydronicotinamide-adenine dinucleotide phosphate (C04899, C21H32N7O18P3)

Substrate-product pairs:
- ADP / AMP (RC00002)
- NADPH / (6S)-6beta-Hydroxy-1,4,5,6-tetrahydronicotinamide-adenine dinucleotide phosphate (RC01058)

Enzymes:
- ADP-dependent NAD(P)H-hydrate dehydratase (EC 4.2.1.136)

Cross-references:
- RHEA: 32238
